Pathway figure: LncRNA regulation of IR-induced DDR pathway proteins
Paper: Non-coding RNA regulation of the radiation-induced DNA damage response and its translational relevance. Christine Wilson, et al. Discov Oncol. 2026 Dec;17(NA). PMC13086974, F2
Candidate Homo sapiens genes, from OCR of the figure and alias matching: LINP1, LINC00312, LINC-PINT, ATR, HOTAIR, ATRIP, LINC00261, LINC00665, BRCA2, RAD51, BRCA1, NORAD

Caption: LncRNA regulation of IR-induced DDR pathway proteins. LncRNAs influence DNA repair by modulating core DDR effectors. LncRNA LINP1 promotes NHEJ via Ku70/Ku80–DNA-PKcs, while LINC-PINT and LINC00312 inhibit DNA-PKcs. Lnc-RI suppresses RAD51 via miR-193a and stabilizes Ligase 4, shifting repair toward NHEJ. LINC00665, LINC00261, and PCAT-1 support HR factors (RAD51, BRCA2). HOTAIR and NORAD regulate ATR/CHK1 checkpoint signaling. Dysregulation alters HR/NHEJ balance, impacting radiosensitivity. Mechanisms depicted are supported by evidence from in vitro cellular models
